RHEA:17173: glutathionylspermidine amidase

Enzyme classification: EC 3.5.1.78, glutathionylspermidine amidase
Equation: glutathionylspermidine + H2O = spermidine + glutathione
Left side:
- glutathionylspermidine [glutathionylspermidinium(2+)]: CHEBI:57835; formula C17H36N6O5S, charge 2; SMILES [NH3+]CCCC[NH2+]CCCNC(=O)CNC(=O)[C@H](CS)NC(=O)CC[C@H]([NH3+])C(=O)[O-]
- H2O [water]: CHEBI:15377; formula H2O, charge 0; SMILES O
Right side:
- spermidine [spermidine(3+)]: CHEBI:57834; formula C7H22N3, charge 3; SMILES [NH3+]CCCC[NH2+]CCC[NH3+]
- glutathione [glutathionate(1−)]: CHEBI:57925; formula C10H16N3O6S, charge -1; SMILES [NH3+][C@@H](CCC(=O)N[C@@H](CS)C(=O)NCC(=O)[O-])C(=O)[O-]
Reaction SMILES (left to right): [NH3+]CCCC[NH2+]CCCNC(=O)CNC(=O)[C@H](CS)NC(=O)CC[C@H]([NH3+])C(=O)[O-].[H]O[H]>>[NH3+]CCCC[NH2+]CCC[NH3+].[NH3+][C@@H](CCC(=O)N[C@@H](CS)C(=O)NCC(=O)[O-])C(=O)[O-]
Status: approved, chemically balanced.
Gene Ontology function: GO:0008884 glutathionylspermidine amidase activity
Cross-references: EcoCyc GSPAMID-RXN; MetaCyc GSPAMID-RXN; KEGG R01918

Enzymes curated in Swiss-Prot (2 proteins, 2 organisms):
- Escherichia coli (strain K12): gss, Bifunctional glutathionylspermidine synthetase/amidase (P0AES0; experimental; PMID:20530482, PMID:23097746, PMID:7775463, PMID:8999955)
- Shigella flexneri: gss, Bifunctional glutathionylspermidine synthetase/amidase (P0AES1; by similarity)

Literature: PMID:7775463, PMID:17124497, PMID:8999955
